UBE2R2: pathway-derived functional interactions
Reactome functional interaction network. Organism: Homo sapiens.

UBE2R2 is functionally linked, without direction, to [same complex, shared input] RPS27A, UBA52, UBB, UBC.
UBE2R2 is functionally linked, without direction, to [shared input] UBA1.